Caption: Right hand side of the diagram (Wnt-Frizzled signaling) shows that when epithelial cells shift below the lens equator they initiate fiber differentiation in response to FGF in the posterior segment. This includes upregulation of Wnt-Fz signaling components and pathway activation that plays a key role in fiber elongation and differentiation (). This response also involves translocation of Fz (green) and centrosome (red spot) to the apical tip of elongating fibers and we propose this acts as the key organizer centre for cytoskeletal assembly and dynamics. Early in the elongation process the fibers are concave (long blue arrows) as they orient towards the overlying epithelium in response to a polarizing cue, possibly a Wnt (purple). As elongation progresses the fibers take on convex curvature (short blue arrows) as their apical tips migrate towards the pole, possibly in response to a Wnt concentration gradient. Left hand side (Notch-Jagged signaling) shows that where the Jag-1 expressing cortical fibers (orange arrows) abut the epithelium this determines the germinative zone (yellow star).
Paper: Interactions between lens epithelial and fiber cells reveal an intrinsic self-assembly mechanism. LJ Dawes, et al. Dev Biol. ;385(2):291-303. PMC3947272, Figure 10
Pathway figure: Interactions between lens epithelial and fiber cells reveal an intrinsic self-assembly mechanism
